Organism: Homo sapiens

Regulation collected from pathway and interaction resources:
1. CREB1 (Cyclic AMP-responsive element-binding protein 1) activates [this gene product] [SPIKE; PMID 20864035]
2. GATA2 (Endothelial transcription factor GATA-2) induces transcription of [this gene product] [ARACNe-GTEx, DoRothEA-A, ORegAnno, DoRothEA confidence A; PMID 22951020]
3. HES1 (Transcription factor HES-1) represses transcription of [this gene product] [Pavlidis2021; PMID 28464285]
4. IRF3 (Interferon regulatory factor 3) induces transcription of [this gene product] [Pavlidis2021; PMID 28464285]
5. STAT1 (Signal transducer and activator of transcription 1-alpha/beta) induces transcription of [this gene product] [Pavlidis2021; PMID 28464285]

Intercellular roles and location: cell surface, extracellular, plasma membrane, plasma membrane transmembrane, receptor, transmembrane

Target: GPR146
Identifier: Q96CH1
Protein name: G protein-coupled receptor 146